Iron-sulfur cluster biosynthesis in Salmonella enteritidis PT4 (strain P125109)

Class: Cofactor biosynthesis

Member: Cysteine desulfurase IscS, gene iscS (SEN2523), UniProt B5R5A2, EC 2.8.1.7
  (sulfur carrier)-H + L-cysteine = (sulfur carrier)-SH + L-alanine [RHEA:43892]
  Cofactors: pyridoxal 5'-phosphate
  Location: Cytoplasm
  Function: Master enzyme that delivers sulfur to a number of partners involved in Fe-S cluster assembly, tRNA modification or cofactor biosynthesis. Catalyzes the removal of elemental sulfur and selenium atoms from cysteine and selenocysteine to produce alanine. Functions as a sulfur delivery protein for Fe-S cluster synthesis onto IscU, an Fe-S scaffold assembly protein, as well as other S acceptor proteins. Also functions as a selenium delivery protein in the pathway for the biosynthesis of selenophosphate.
  Evidence for the pathway: by sequence model
Member: Cysteine desulfuration protein SufE, gene sufE (SEN1671), UniProt B5QVS8
  Location: Cytoplasm
  Function: Participates in cysteine desulfuration mediated by SufS. Cysteine desulfuration mobilizes sulfur from L-cysteine to yield L-alanine and constitutes an essential step in sulfur metabolism for biosynthesis of a variety of sulfur-containing biomolecules. Functions as a sulfur acceptor for SufS, by mediating the direct transfer of the sulfur atom from the S-sulfanylcysteine of SufS, an intermediate product of cysteine desulfuration process.
  Evidence for the pathway: by sequence model
Member: Cysteine desulfurase, gene sufS (SEN1672), UniProt B5QVS9, EC 2.8.1.7, 4.4.1.16
  (sulfur carrier)-H + L-cysteine = (sulfur carrier)-SH + L-alanine [RHEA:43892]
  L-selenocysteine + AH2 = hydrogenselenide + L-alanine + A + H(+) [RHEA:11632]
  Cofactors: pyridoxal 5'-phosphate
  Location: Cytoplasm
  Evidence for the pathway: by sequence model
